MNXR112722: UDP-alpha-D-xylose:[protein with EGF-like domain]-3-O-(beta-D-glucosyl)-L-serine 3-alpha-D-xylosyltransferase (configuration-retaining)

Reaction: UDP + G03532 = UDP-D-xylose + G13051
Not balanced or not checked.
Compounds:
- UDP (MNXM1102130; keggG:G10619)
- G03532 (MNXM13349; keggG:G03532)
- UDP-D-xylose (MNXM733447; keggG:G10613)
- G13051 (MNXM9307; keggG:G13051)
EC numbers: 2.4.2.42 (UDP-D-xylose:beta-D-glucoside alpha-1,3-D-xylosyltransferase)

The same reaction in each source database:
- KEGG R09290 (UDP-alpha-D-xylose:[protein with EGF-like domain]-3-O-(beta-D-glucosyl)-L-serine 3-alpha-D-xylosyltransferase (configuration-retaining)): UDP-D-xylose + G13051 <=> UDP + G03532
